Organism: Bacillus clausii KSM-K16
Source: RegPrecise 3
Regulator type: Transcription factor
Size: 2 genes in 1 operons
Method: comparative genomics reconstruction; positions are relative to the first gene's start codon

Regulated operons:
- bcrA-bcrB. Site: GTGTACTATTTAAATAGAACAC at -49 (score 6.5). Genes: bcrA (ABC1458): Bacitracin transport ATP-binding protein; bcrB (ABC1459): Bacitracin transport permease protein.

Regulon: YhcF regulon
Biological process: Multidrug resistance; Multidrug efflux
Regulator family: GntR/Others
Regulator locus tag: ABC1460
Regulog: YhcF - Bacillales
